Type III secretion outer membrane protein PopN precursor (popN, PA1698)

Organism: Pseudomonas aeruginosa PAO1
Location: Outer Membrane
General function: pathogenesis, negative regulation of protein secretion, secretion, protein secretion by the type III secretion system
Specific function: protein binding